Curated chemical-gene interactions, Comparative Toxicogenomics Database
Organism: Homo sapiens

The compound results in decreased activity of protein:
- DIO1 (PMID 29228274)

Interactions in context:
- the compound inhibits the reaction [[6-fluorotestosterone co-treated with Norgestrel] binds to and results in increased activity of AR protein] (PMID 33049310)
- the compound binds to and results in decreased activity of CA1 protein (PMID 28251759)
- the compound binds to and results in decreased activity of CA12 protein (PMID 28251759)
- the compound binds to and results in decreased activity of CA13 protein (PMID 28251759)
- the compound binds to and results in decreased activity of CA14 protein (PMID 28251759)
- the compound binds to and results in decreased activity of CA2 protein (PMID 28251759)
- the compound binds to and results in decreased activity of CA4 protein (PMID 28251759)
- the compound binds to and results in decreased activity of CA5A protein (PMID 28251759)
- the compound binds to and results in decreased activity of CA5B protein (PMID 28251759)
- the compound binds to and results in decreased activity of CA6 protein (PMID 28251759)
- the compound binds to and results in decreased activity of CA7 protein (PMID 28251759)
- the compound binds to and results in decreased activity of CA9 protein (PMID 28251759)
- the compound binds to and results in increased activity of ESR1 protein (PMID 33049310)
- the compound binds to and results in increased activity of ESR2 protein (PMID 33049310)
- the compound binds to and results in increased activity of NR1I2 protein (PMID 33049310)
- the compound binds to and results in increased activity of PPARG protein (PMID 33049310)
- the compound binds to and results in increased activity of THRB protein (PMID 33049310)

Effects on cell and tissue processes:
- the compound analog results in decreased cell population proliferation, in HT29 Cells (PMID 9443610)
- the compound analog results in decreased cell population proliferation, in Blood, Cell Line, Tumor (PMID 9443610)
- the compound results in decreased cell population proliferation, in HT29 Cells (PMID 9443610)
- the compound results in decreased cell population proliferation, in Liver, Tumor Cells, Cultured (PMID 9443610)
- the compound results in increased cellular response to DNA damage stimulus, in Spleen, Lymphocytes, Cell Line (PMID 19591892)
- the compound results in increased positive regulation of cell death, in Trophoblasts, Cells, Cultured (PMID 40434365)
- the compound results in decreased respiratory electron transport chain, in Kidney Tubules, Proximal, Cells, Cultured, Mitochondria (PMID 25926417)

Compound: oryzalin (MeSH C012465)
